Organism: Mus musculus

Receptors in cell-cell communication lists:
1. Cxcr4 (C-X-C chemokine receptor type 4): listed by NicheNet v1; predicted
2. Ddr2 (Discoidin domain-containing receptor 2): listed by NicheNet v1; predicted
3. Dlg1 (MAGUK scaffold protein DLG1): listed by NicheNet v1; predicted
4. Dsc2 (Desmocollin-2): listed by NicheNet v1; predicted
5. Dsg2 (Desmoglein-2): listed by NicheNet v1; predicted
6. Epha2 (Ephrin type-A receptor 2): listed by NicheNet v1; predicted
7. Ephb4 (Ephrin type-B receptor 4): listed by NicheNet v1; predicted
8. Fzd5 (Frizzled-5): listed by NicheNet v1; predicted
9. Fzd6 (Frizzled-6): listed by NicheNet v1; predicted
10. Insr (Insulin receptor): listed by NicheNet v1; predicted
11. Lifr (Leukemia inhibitory factor receptor): listed by NicheNet v1; predicted
12. Lrp10 (Low-density lipoprotein receptor-related protein 10): listed by NicheNet v1; predicted
13. Lrp6 (Low-density lipoprotein receptor-related protein 6): listed by NicheNet v1; predicted
14. Lrp8 (Low-density lipoprotein receptor-related protein 8): listed by NicheNet v1; predicted
15. Lsr (Lipolysis-stimulated lipoprotein receptor): listed by NicheNet v1; predicted
16. Ptk7 (Inactive tyrosine-protein kinase 7): listed by NicheNet v1; predicted
17. Ror1 (Inactive tyrosine-protein kinase transmembrane receptor ROR1): listed by NicheNet v1; predicted
18. Ror2 (Tyrosine-protein kinase transmembrane receptor ROR2): listed by NicheNet v1; predicted
19. Ryk (Inactive tyrosine-protein kinase RYK): listed by NicheNet v1; predicted
20. Sec63 (Translocation protein SEC63 homolog): listed by NicheNet v1; predicted
21. Unc5b (Netrin receptor UNC5B): listed by NicheNet v1; predicted
22. Xpr1 (Solute carrier family 53 member 1): listed by NicheNet v1; predicted

Ligand: Pcdh7